DR2501 regulon
Deinococcus deserti VCD115, RegPrecise 3

Biological process: Sugar utilization
Regulator family: LacI
Regulator locus tag: Deide_01360
Regulog: DR2501 - Deinococcus-Thermus
Regulator type: Transcription factor
Regulation mode: repressor
Size: 3 genes in 2 operons
Method: comparative genomics reconstruction; positions are relative to the first gene's start codon

Regulated operons:
Operon DR2501-galE
  Site: GATCTGAAACGTTTCAGATC at -124 (score 6.5)
  DR2501 (Deide_01360): Predicted sugar utilization transcriptional regulator, LacI family
  galE (Deide_01370): UDP-glucose 4-epimerase (EC 5.1.3.2)
Operon DR2502
  Site: GATCTGAAACGTTTCAGATC at -51 (score 6.5)
  DR2502 (Deide_01350): Predicted sugar permease, MFS family
